A biosynthetic gene cluster
Organism: Streptomyces vinaceusdrappus (NCBI taxon 67376)
Biosynthetic class: PKS
Locus: MK501817.1
Annotation: completeness unknown, quality questionable.

Genes, in cluster order
- QDQ37863.1 (267 aa, + strand): SARP-family regulator. predicted role: regulatory
- QDQ37864.1 (194 aa, - strand): dTDP-4-deoxyglucose 3,5-epimerase. predicted role: biosynthetic, additional; domains dTDP_sugar_isom
- QDQ37865.1 (410 aa, - strand): dNDP-hexose-3-C-methyltrasferase
- QDQ37866.1 (420 aa, - strand): GTB-type glycosyltransferase. predicted role: biosynthetic; domains MGT
- QDQ37867.1 (430 aa, + strand): GTB-type glycosyltransferase. predicted role: biosynthetic; domains MGT
- QDQ37868.1 (505 aa, + strand): MFS transporter. predicted role: transport
- QDQ37869.1 (339 aa, + strand): O-methyltransferase. predicted role: biosynthetic, additional
- QDQ37870.1 (423 aa, + strand): GTB-type glycosyltransferase. predicted role: biosynthetic; domains MGT
- QDQ37871.1 (391 aa, + strand): O-acyltransferase. predicted role: biosynthetic, additional
- QDQ37872.1 (168 aa, - strand): VOC-family, extradiol dioxygenase
- QDQ37873.1 (390 aa, + strand): HTH-42 superfamily protein
- QDQ37874.1 (126 aa, - strand): hypothetical protein
- QDQ37875.1 (400 aa, + strand): cytochrome P450. predicted role: biosynthetic, additional; domains p450
- QDQ37876.1 (240 aa, - strand): ketoreductase. predicted role: biosynthetic, additional; domain order PKS_KR
- QDQ37877.1 (357 aa, - strand): O-methyltransferase. predicted role: biosynthetic, additional
- QDQ37878.1 (348 aa, - strand): O-methyltransferase. predicted role: biosynthetic, additional
- QDQ37879.1 (143 aa, + strand): NTF2-like superfamily protein
- QDQ37880.1 (306 aa, - strand): 2,3-cyclase. predicted role: resistance
- QDQ37881.1 (187 aa, - strand): flavin reductase. predicted role: biosynthetic, additional
- QDQ37882.1 (261 aa, - strand): ketoreductase. predicted role: biosynthetic, additional; domain order PKS_KR
- QDQ37883.1 (154 aa, + strand): pyrone synthase. domain order Polyketide_cyc2
- QDQ37884.1 (373 aa, + strand): AlnT hydroxylase. predicted role: biosynthetic, additional
- QDQ37885.1 (175 aa, + strand): NTF2-like superfamily protein
- QDQ37886.1 (421 aa, + strand): cytochrome P450. predicted role: biosynthetic, additional; domains p450
- QDQ37887.1 (341 aa, + strand): YafY-family regulator
- QDQ37888.1 (471 aa, + strand): MFS transporter. predicted role: transport
- QDQ37889.1 (322 aa, - strand): dTDP-hexose 3-ketoreductase. predicted role: biosynthetic, additional
- QDQ37890.1 (485 aa, - strand): dTDP-hexose 2,3-dehydratase
- QDQ37891.1 (373 aa, + strand): epoxide hydrolase. predicted role: biosynthetic, additional; domains PF00561, Abhydrolase_6
- QDQ37892.1 (409 aa, + strand): cytochrome P450. predicted role: biosynthetic, additional; domains p450
- QDQ37893.1 (494 aa, - strand): alpha/ beta hydrolase. predicted role: biosynthetic, additional; domains PF00561
- QDQ37894.1 (107 aa, + strand): ferredoxin
- QDQ37895.1 (80 aa, + strand): ferredoxin reductase
- QDQ37896.1 (370 aa, - strand): HTH-42 superfamily protein
- QDQ37897.1 (408 aa, + strand): cytochrome P450. predicted role: biosynthetic, additional; domains p450
- QDQ37898.1 (122 aa, + strand): dehydrogenase
- QDQ37899.1 (345 aa, - strand): NADP+-dependent oxidoreductase. predicted role: biosynthetic, additional; domain order PKS_ER
- QDQ37900.1 (457 aa, - strand): MFS transporter. predicted role: transport
- QDQ37901.1 (260 aa, - strand): NADP+-dependent oxidoreductase. predicted role: biosynthetic, additional; domain order PKS_KR
- QDQ37902.1 (411 aa, + strand): carnitine dehydratase/CoA transferase. predicted role: biosynthetic, additional
- QDQ37903.1 (543 aa, + strand): citramalate synthase/2-isopropylmalate. predicted role: biosynthetic; domains HMGL-like
- QDQ37904.1 (346 aa, + strand): lldA6. predicted role: biosynthetic; domains ksIII
- QDQ37905.1 (318 aa, + strand): 1-cyclase/aromatase. predicted role: biosynthetic, additional; domain order Polyketide_cyc2 - Polyketide_cyc2
- QDQ37906.1 (590 aa, + strand): ATP-dependent CoA synthase. predicted role: biosynthetic; domain order CAL_domain
- QDQ37907.1 (203 aa, - strand): two-component system response regulator. predicted role: regulatory
- QDQ37908.1 (362 aa, - strand): two-component sensor histidine kinase. predicted role: regulatory
- QDQ37909.1 (292 aa, + strand): SARP family pathway specific regulatory protein. predicted role: regulatory
- QDQ37910.1 (420 aa, + strand): lldA1. predicted role: biosynthetic; domain order PKS_KS(Iterative-KS)
- QDQ37911.1 (406 aa, + strand): lldA2. predicted role: biosynthetic; domain order PKS_KS(Iterative-KS)
- QDQ37912.1 (89 aa, + strand): lldA3. predicted role: biosynthetic, additional; domain order ACP
- QDQ37913.1 (564 aa, + strand): lldA8. predicted role: biosynthetic, additional; domain order PKS_AT
- QDQ37914.1 (292 aa, + strand): glucose-1-P thymidylyltransferase. predicted role: biosynthetic, additional; domains NTP_transf_3
- QDQ37915.1 (331 aa, - strand): dTDP-glucose 4,6-dehydratase. predicted role: biosynthetic, additional; domain order NAD_binding_4

References: PMID 30855966, doi:10.7164/antibiotics.43.253

This cluster makes LL-D49194α1 (LLD), LL-D49194β2 (MIBiG BGC0001979).

Compounds
- LL-D49194α1 (LLD): SMILES CC(C(C(O1)C(O2)[C@]3(OC)C4([C@@]12C(OC5CC(C(OC6CC(C(O)C(O6)C)(O)C)C(O5)C)(O)C)OC)CO4)=C(O3)C7=C8O)=CC7=C(OC)C9=C8C([C@@H](O)C[C@@H]9OC%10CC(C(OC(C)=O)C(O%10)C)(O)C)=O; bioactivity: antitumor (duplicate of anticancer), anti-Gram-positive
- LL-D49194β2: SMILES CC(C(C(O1)C(O2)[C@]3(OC)C4([C@@]12C(OC5CC(C(OC6CC(C(O)C(O6)C)(O)C)C(O5)C)(O)C)OC)CO4)=C(O3)C7=C8O)=CC7=C(OC)C9=C8C([C@@H](O)C[C@@H]9OC%10CC(C(O)C(O%10)C)(O)C)=O; bioactivity: antitumor (duplicate of anticancer), anti-Gram-positive